# [Src-family] C-terminal protein kinase
EC 2.7.10.4
Also called: C-terminal Src kinase; CSK (human gene name); Tyrosine-protein kinase CSK

Orthologs
C-terminal Src kinase (CSK, K05728): human CSK
